The Cubozoan Protein Toxin (CPT) Family (TC 1.C.112)

Transporter Classification Database family. Class 1: Channels/Pores; subclass 1.C: Pore-Forming Toxins (Proteins and Peptides).

Class Cubozoa includes several species of box jellyfish that are harmful to humans and other animals. The venoms of box jellyfish are stored and discharged by nematocysts and contain a variety of bioactive proteins that are cytolytic, cytotoxic, inflammatory or lethal. Although cubozoan venoms generally share similar biological activities, the diverse range and severity of effects caused by different species indicate that their venoms vary in protein composition, activity and potency. Accumulating evidence suggests that cubozoan jellyfish produce at least one group of homologous bioactive proteins that are labile, basic, haemolytic and similar in molecular mass (42-46 kDa). Novel box jellyfish toxins are also potentially lethal and the cause of cutaneous pain, inflammation and necrosis. Secondary structure analysis and remote protein homology predictions suggest that the box jellyfish toxins may act as alpha-pore-forming toxins. The biological, biochemical and molecular characteristics of cubozoan venoms and their bioactive protein components were reviewed by Brinkman and Burnell 2009 with emphasis on cubozoan cytolysins and other box jellyfish toxins.